Pathway figure: Potential mechanisms of nicotine plus HFD-induced hepatic steatosis
Paper: Connection of Nicotine to Diet-Induced Obesity and Non-Alcoholic Fatty Liver Disease: Cellular and Mechanistic Insights. Amiya P. Sinha-Hikim, et al. Front Endocrinol (Lausanne). 2017;8:23. PMC5300964, Figure 2
Candidate Homo sapiens genes, from OCR of the figure and alias matching: PRKAB2, PRKAA2, PRKAB1, PRKAG2, ACACB, CASP14, SREBF1, ACACA, PRKAG1, PRKAA1, FAS, PRKAG3

Caption: Potential mechanisms of nicotine plus HFD-induced hepatic steatosis in obese mice. Nicotine plus a HFD promotes abdominal lipolysis, resulting in free fatty acid (FAA) release from adipose tissue into the circulation, thereby contributing to the buildup of lipids as triglyceride in the liver. In addition, nicotine plus a HFD may also promote de novo lipogenesis through inactivation of AMP-activated protein kinase (AMPK) and activation of its downstream target acetyl-coenzyme A-carboxylase (ACC), leading to the development of hepatic steatosis. Inactivation of AMPK can also stimulate lipogenesis through upregulation of key genes in the lipogenic pathway, such as fatty acid synthase (FAS) and ACC, by activating the transcription factor sterol regulatory element binding protein 1 c (SREBP-1c). Intrahepatic lipid accumulation can also trigger hepatocellular apoptosis through generation of oxidative stress coupled with activation of c-Jun NH2-termina kinase (JNK)-mediated apoptotic signaling. AMPK inactivation could further sensitize liver cells to nicotine plus HFD-induced apoptosis. There is also growing evidence that chronic endoplasmic reticulum stress through regulation of several pathways leading to oxidative stress, inflammation, perturbed hepatic lipid homeostasis, apoptosis, and autophagy, can also induce hepatic steatosis and its progression to non-alcoholic steatohepatitis. Evidence also suggests a central role of the gut microbiota in obesity and its related disorders, including non-alcoholic fatty liver disease (NAFLD). It is possible nicotine plus a HFD through changes in short-chain fatty acids metabolism, increased intestinal permeability and lipopolysaccharides activation of Toll-like receptors and inflammasomes, endogenous ethanol production, decreased choline availability and increased trimethylamine (TAM) production could cause NAFLD. The multiple mechanisms of nicotine and obesity-induced hepatic steatosis can results from both its nicotinic acetylcholine receptor-mediated and non-receptor effects.
